# Jann_1459 regulon

Organism: Jannaschia sp. CCS1
Source: RegPrecise 3
Regulator type: Transcription factor
Regulation mode: repressor
Size: 10 genes in 2 operons
Method: comparative genomics reconstruction; positions are relative to the first gene's start codon

Regulated operons:
- Jann_1459. Site: CTCTGAAATCGATTACATAC at -74 (score 5.4). Genes: Jann_1459: Transcriptional regulator, LacI family.
- Jann_1460-Jann_1461-COG1082-SMb20720-SMb20718-SMb20719-SMb20719-COG0673-Jann_1468. Site: GTATGTAATCGATTTCAGAG at -92 (score 5.4). Genes: Jann_1460: short-chain dehydrogenase/reductase SDR; Jann_1461: oxidoreductase-like; COG1082 (Jann_1462): Sugar phosphate isomerases/epimerases; SMb20720 (Jann_1463): Sugar ABC transport system, substrate-binding protein; SMb20718 (Jann_1464): Sugar ABC transport system, ATP-binding protein; SMb20719 (Jann_1465): SugarABC transport system, inner membrane protein; SMb20719 (Jann_1466): SugarABC transport system, inner membrane protein; COG0673 (Jann_1467): Predicted dehydrogenases and related proteins; Jann_1468: oxidoreductase-like.

Biological process: Sugar utilization
Regulator family: LacI
Regulator locus tag: Jann_1459
Regulog: Jann_1459 - Rhodobacterales
